Data on one enzyme class from the literature (BRENDA) (part 5 of 5)
Reaction: [protein]-L-lysine + O2 + H2O = [protein]-(S)-2-amino-6-oxohexanoate + NH3 + H2O2
Natural substrates and products in Ovis aries: peptidyl-L-lysyl-peptide + O2 + H2O -> peptidyl-allysyl-peptide + NH3 + H2O2 [BRENDA reference 724520]
Substrates and products in Ovis aries: 6,6-dideutrolysine + O2 + H2O -> ? + NH3 + H2O2 [BRENDA reference 724520]
Cofactors in Ovis aries: lysyl-tyrosyl quinone [BRENDA reference 724520]
Metals and ions in Ovis aries: Cu2+ (the enzyme requires the presence of a Cu(II) atom) [BRENDA reference 724520]
Inhibitors (-) in Ovis aries: beta-aminopropionitrile [BRENDA reference 724520]; not inhibited by berenil [BRENDA reference 724520]
Source tissue in Ovis aries: aorta [BRENDA reference 724520]
Subunits in Ovis aries: x * 30000, SDS-PAGE [BRENDA reference 724520]
Molecular weight in Ovis aries: 30000 Da (x * 30000, SDS-PAGE) [BRENDA reference 724520]
Purification in Ovis aries: immobilized metal chelate column chromatography [BRENDA reference 724520]
Reaction and mechanism in Komagataella pastoris: [protein]-L-lysine + O2 + H2O = [protein]-(S)-2-amino-6-oxohexanoate + NH3 + H2O2 (active site structure, a unique funnel defines substrate specificity) [Duff 2003]
Natural substrates and products in Komagataella pastoris: peptidyl-L-lysyl-peptide + O2 + H2O -> peptidyl-allysyl-peptide + NH3 + H2O2 [Duff 2003]
Substrates and products in Komagataella pastoris: tropoelastin + O2 + H2O -> ? + H2O2 + NH3 (oxidation of L-lysine residues, substrate from mammalia) [Duff 2003]
Cofactors in Komagataella pastoris: topaquinone (i.e. TPQ or 2,4,5-trihydroxyphenylalanine quinone, formed by posttranslational modification of a tyrosine residue) [Duff 2003]
Metals and ions in Komagataella pastoris: copper (enzyme is a copper amino axidase, contains 1 type II copper atom per subunit) [Duff 2003]
Subunits in Komagataella pastoris: dimer (homodimer, subunit interface structure, overview) [Duff 2003]; the enzymes' tertiary and quarternary fold is similar but the active site structure is more exposed and accesible compared to the structure of other quinone-containing copper amine oxidases [Duff 2003]
Crystal structure in Komagataella pastoris: purified recombinant enzyme, X-ray structure determination and analysis at 1.65 A resolution, modelling [Duff 2003]
Metals and ions in Haloterrigena turkmenica: Cu2+ (1 mM, increases activity) [Pestov 2019]
Inhibitors (-) in Haloterrigena turkmenica: 3-aminopropionitrile [Pestov 2019]
Molecular weight in Haloterrigena turkmenica: 34000 Da (truncated enzyme without the N-terminal peptide, SDS-PAGE) [Pestov 2019]
pH optimum in Haloterrigena turkmenica: 6.2 [Pestov 2019]
pH range in Haloterrigena turkmenica: 5.8-6.5 (pH 5.8: about 30% of maximal activity, pH 6.5: about 40% of maximal activity) [Pestov 2019]
pI in Haloterrigena turkmenica: 4.58 (calculated from sequence) [Pestov 2019]
Cloning in Haloterrigena turkmenica: expression in Escherichia coli. Heterologously expression yields an active recombinant enzyme with important biochemical features conserved [Pestov 2019]
Purification in Haloterrigena turkmenica: truncated enzyme without the N-terminal peptide. Metal affinity chromatography under denaturing conditions followed by refolding [Pestov 2019]
Function in Canis lupus familiaris: evolution (the protein is very well conserved throughout the course of evolution) [Saleem 2020]; physiological function (role in interlinking of collagen and elastin by oxidizing lysine residues) [Saleem 2020]
Localisation in Canis lupus familiaris: extracellular [Saleem 2020]
Molecular weight in Canis lupus familiaris: 46000 Da [Saleem 2020]
pI in Canis lupus familiaris: 8.84 (calculated from sequence) [Saleem 2020]
Substrates and products in Oncorhynchus mykiss: peptidyl-L-lysyl-peptide + O2 + H2O -> peptidyl-allysyl-peptide + NH3 + H2O2 [Consuegra 2008]
Cofactors in Oncorhynchus mykiss: lysyl-tyrosyl-quinone [Consuegra 2008]
Source tissue in Oncorhynchus mykiss: muscle [Consuegra 2008]
Substrates and products in Salmo salar: peptidyl-L-lysyl-peptide + O2 + H2O -> peptidyl-allysyl-peptide + NH3 + H2O2 [Consuegra 2008]
Cofactors in Salmo salar: lysyl-tyrosyl-quinone [Consuegra 2008]
Source tissue in Salmo salar: muscle [Consuegra 2008]
Source tissue in Dosidicus gigas: muscle (from mantle, fins and arms. Fins show the highest LOX activity) [Sarabia-Sainz 2018]
Cofactors in Saccharomyces cerevisiae: trihydroxyphenylalanine quinone [Smith-Mungo 1998]

Enzyme: EC 1.4.3.13: protein-lysine 6-oxidase.
Protein in Ovis aries: studied in [Smith-Mungo 1998, BRENDA reference 724520]
Names used in Ovis aries: LOX [BRENDA reference 724520]; lysyl oxidase [BRENDA reference 724520]
Protein in Komagataella pastoris: studied in [Duff 2003]
Names used in Komagataella pastoris: lysyl oxidase [Duff 2003]; PPLO [Duff 2003]
Protein in Haloterrigena turkmenica: studied in [Pestov 2019]
Names used in Haloterrigena turkmenica: LOX [Pestov 2019]
Protein in Canis lupus familiaris: J9NZK5 [Saleem 2020]
Names used in Canis lupus familiaris: lysyl oxidase [Saleem 2020]
Protein in Oncorhynchus mykiss: LOX (B2BHP1) (fragment) [Consuegra 2008]
Names used in Oncorhynchus mykiss: LOX [Consuegra 2008]; lysyl oxidase [Consuegra 2008]
Protein in Salmo salar: A1X3M9 (fragment) [Consuegra 2008]
Names used in Salmo salar: LOX [Consuegra 2008]; lysyl oxidase [Consuegra 2008]
Protein in Dosidicus gigas: studied in [Sarabia-Sainz 2018]
Names used in Dosidicus gigas: LOX [Sarabia-Sainz 2018]
Protein in Saccharomyces cerevisiae: studied in [Smith-Mungo 1998]
Protein in Mus musculus CD-1: Lox (P28301) [Li 2017]
Protein in Haloterrigena turkmenica VKMB-1734: studied in [Pestov 2019]

References:
[Smith-Mungo 1998] Smith-Mungo, L.I.; Kagan, H.M. Lysyl oxidase: properties, regulation and multiple functions in biology (1998), Matrix Biol., 16, 387-398.
[Duff 2003] Duff, A.P.; Cohen, A.E.; Ellis, P.J.; Kuchar, J.A.; Langley, D.B.; Shepard, E.M.; Dooley, D.M.; Freeman, H.C.; Guss, J.M. The crystal structure of Pichia pastoris lysyl oxidase (2003), Biochemistry, 42, 15148-15157.
[Consuegra 2008] Consuegra, S.; Johnston, I.A. Effect of natural selection on the duplicated lysyl oxidase gene in Atlantic salmon (2008), Genetica, 134, 325-334.
[BRENDA reference 724520] BRENDA reference 724520 
[Li 2017] Li, S.Y.; Yan, J.Q.; Song, Z.; Liu, Y.F.; Song, M.J.; Qin, J.W.; Yang, Z.M.; Liang, X.H. Molecular characterization of lysyl oxidase-mediated extracellular matrix remodeling during mouse decidualization (2017), FEBS Lett., 591, 1394-1407 .
[Sarabia-Sainz 2018] Sarabia-Sainz, H.M.; Ezquerra-Brauer, J.M.; Santacruz-Ortega, H.C.; Rouzaud-Sandez, O.; Valenzuela-Soto, E.M.; Acosta-Elias, M.; Torres-Arreola, W. Muscle lysyl oxidase activity and structural/thermal properties of highly cross-linked collagen in jumbo squid (Dosidicus gigas) mantle, fins and arms (2018), Food Sci. Biotechnol., 27, 57-64 .
[Saleem 2020] Saleem, A.; Rajput, S. Insights from the in silico structural, functional and phylogenetic characterization of canine lysyl oxidase protein (2020), J. Genet. Eng. Biotechnol., 18, 20 .
[Pestov 2019] Pestov, N.B.; Kalinovsky, D.V.; Larionova, T.D.; Zakirova, A.Z.; Modyanov, N.N.; Okkelman, I.A.; Korneenko, T.V. Properties of a cryptic lysyl oxidase from haloarchaeon Haloterrigena turkmenica (2019), PeerJ, 7., e6691 .